# Gambogic acid
KEGG compound C10062

Properties:
- Formula: C38H44O8
- Exact mass: 628.3036
- Mol weight: 628.75

Cross-references:
- CAS: 2752-65-0
- PubChem: 12248
- ChEBI: 67521
- KNApSAcK: C00002950
- J-GLOBAL: J146.463I
